MNXR168800: reaction in the MetaNetX namespace

Reaction: NADH + (2E)-eicosenoyl-CoA + H(+) = eicosanoyl-CoA + NAD(+)
Mass and charge balanced.
Compounds:
- NADH (MNXM10; chebi:57945), C21H27N7O14P2, charge -2, SMILES NC(=O)C1=CN([C@@H]2O[C@H](COP(=O)([O-])OP(=O)([O-])OC[C@H]3O[C@@H](N4C=NC5=C4N=CN=C5N)[C@H](O)[C@@H]3O)[C@@H](O)[C@H]2O)C=CC1
- (2E)-eicosenoyl-CoA (MNXM163905; chebi:74691), C41H68N7O17P3S, charge -4, SMILES CCCCCCCCCCCCCCCCC/C=C/C(=O)SCCNC(=O)CCNC(=O)[C@H](O)C(C)(C)COP(=O)([O-])OP(=O)([O-])OC[C@H]1O[C@@H](N2C=NC3=C2N=CN=C3N)[C@H](O)[C@@H]1OP(=O)([O-])[O-]
- H(+) (MNXM1; mnx:PROTON), H, charge 1, SMILES [H+]
- eicosanoyl-CoA (MNXM1103962; chebi:57380), C41H70N7O17P3S, charge -4, SMILES CCCCCCCCCCCCCCCCCCCC(=O)SCCNC(=O)CCNC(=O)[C@H](O)C(C)(C)COP(=O)([O-])OP(=O)([O-])OC[C@H]1O[C@@H](N2C=NC3=C2N=CN=C3N)[C@H](O)[C@@H]1OP(=O)([O-])[O-]
- NAD(+) (MNXM8; chebi:57540), C21H26N7O14P2, charge -1, SMILES NC(=O)C1=CC=C[N+]([C@@H]2O[C@H](COP(=O)([O-])OP(=O)([O-])OC[C@H]3O[C@@H](N4C=NC5=C4N=CN=C5N)[C@H](O)[C@@H]3O)[C@@H](O)[C@H]2O)=C1

The same reaction in each source database:
- Rhea 46076: (2E)-eicosenoyl-CoA + NADH + H(+) = eicosanoyl-CoA + NAD(+)
